3 propionate 3-nitronate + 3 O2 + H2O = 3 3-oxopropanoate + 2 nitrate + nitrite + H2O2 + 3 H(+)
Rhea reaction RHEA:57332

Left side:
- 3 x propionate 3-nitronate [3-aci-nitropropanoate]: CHEBI:136067; formula C3H4NO4, charge -1; SMILES O=C([O-])CC=[N+]([O-])O
- 3 x O2 [dioxygen]: CHEBI:15379; formula O2, charge 0; SMILES O=O
- H2O [water]: CHEBI:15377; formula H2O, charge 0; SMILES O
Right side:
- 3 x 3-oxopropanoate: CHEBI:33190; formula C3H3O3, charge -1; SMILES O=CCC(=O)[O-]
- 3 x H(+) [hydron]: CHEBI:15378; formula H, charge 1; SMILES [H+]
- 2 x nitrate: CHEBI:17632; formula NO3, charge -1; SMILES O=[N+]([O-])[O-]
- nitrite: CHEBI:16301; formula NO2, charge -1; SMILES O=N[O-]
- H2O2 [hydrogen peroxide]: CHEBI:16240; formula H2O2, charge 0; SMILES OO
Reaction SMILES (left to right): O=C([O-])CC=[N+]([O-])O.O=C([O-])CC=[N+]([O-])O.O=C([O-])CC=[N+]([O-])O.O=O.O=O.O=O.[H]O[H]>>[H]C(=O)CC(=O)[O-].[H]C(=O)CC(=O)[O-].[H]C(=O)CC(=O)[O-].O=[N+]([O-])[O-].O=[N+]([O-])[O-].O=N[O-].[H]OO[H].[H+].[H+].[H+]
Status: preliminary, chemically balanced.

Enzymes curated in Swiss-Prot (17 proteins, 17 organisms):
- Paraburkholderia phytofirmans (strain DSM 17436 / LMG 22146 / PsJN) (Burkholderia phytofirmans): Bphyt_4144, Nitronate monooxygenase (B2TEK6; experimental; PMID:25002579, PMID:20382807)
- Pseudomonas aeruginosa (strain ATCC 15692 / DSM 22644 / CIP 104116 / JCM 14847 / LMG 12228 / 1C / PRS 101 / PAO1): nmoA, Nitronate monooxygenase (Q9HWH9; experimental; PMID:25002579, PMID:20382807)
- Pseudomonas sp: pnoA, Nitronate monooxygenase (D0V3Y4; experimental; PMID:20382807)
- Bacillus subtilis (strain 168): yrpB, Probable nitronate monooxygenase (O05413; by similarity)
- Staphylococcus aureus (strain COL): SACOL0922, Probable nitronate monooxygenase (Q5HHG4; by similarity)
- Staphylococcus aureus (strain JH1): SaurJH1_0937, Probable nitronate monooxygenase (A6U025; by similarity)
- Staphylococcus aureus (strain JH9): SaurJH9_0919, Probable nitronate monooxygenase (A5IR97; by similarity)
- Staphylococcus aureus (strain MRSA252): SAR0883, Probable nitronate monooxygenase (Q6GIG7; by similarity)
- Staphylococcus aureus (strain MSSA476): SAS0791, Probable nitronate monooxygenase (Q6GB05; by similarity)
- Staphylococcus aureus (strain MW2): MW0803, Probable nitronate monooxygenase (Q8NXG7; by similarity)
- Staphylococcus aureus (strain N315): SA0781, Probable nitronate monooxygenase (Q99VF6; by similarity)
- Staphylococcus aureus (strain NCTC 8325 / PS 47): SAOUHSC_00855, Probable nitronate monooxygenase (Q2FZX9; by similarity)
- Staphylococcus aureus (strain Newman): NWMN_0792, Probable nitronate monooxygenase (A6QFD2; by similarity)
- Staphylococcus aureus (strain USA300 / TCH1516): USA300HOU_0879, Probable nitronate monooxygenase (A8Z1H7; by similarity)
- Staphylococcus aureus (strain USA300): SAUSA300_0825, Probable nitronate monooxygenase (Q2FIF3; by similarity)
- Staphylococcus haemolyticus (strain JCSC1435): SH2032, Probable nitronate monooxygenase (Q4L4T4; by similarity)
- Staphylococcus saprophyticus subsp. saprophyticus (strain ATCC 15305 / DSM 20229 / NCIMB 8711 / NCTC 7292 / S-41): SSP1854, Probable nitronate monooxygenase (Q49W60; by similarity)

Literature: PMID:23893873, PMID:20382807
